Ligand: oxymetazoline
Type: synthetic organic, approved drug

Targets:
1. 5-HT1B receptor [HTR1B] (agonist, full agonist; pKi 9.5; human; PMID 9632357)
2. 5-HT1D receptor [HTR1D] (agonist, partial agonist; pKi 9.4; human; PMID 9632357)
3. 5-HT2C receptor [HTR2C] (agonist, full agonist; pKi 6.3-6.8; human; PMID 10217294)
4. α1A-adrenoceptor [ADRA1A] (agonist, full agonist, selective; pKi 7.2-8.2; human; PMID 7651358, 8719417, 10433504, 7815325, 20978120, 8564227, 28444738, 34355529)
5. α1A-adrenoceptor [ADRA1A] (agonist, full agonist; pEC50 8.9-9.3; human; PMID 20978120, 28444738, 34355529)
6. α1B-adrenoceptor [ADRA1B] (agonist, full agonist; pKi 5.2-6.5; human; PMID 7651358, 8719417, 34355529)
7. α1B-adrenoceptor [ADRA1B] (agonist, full agonist; pEC50 7.4; human; PMID 34355529)
8. α1D-adrenoceptor [ADRA1D] (agonist, partial agonist; pKi 5.3-6.4; human; PMID 7651358, 8719417, 34355529)
9. α1D-adrenoceptor [Adra1d] (agonist, partial agonist; pKi 6.2; rat; PMID 7969082)
10. α1D-adrenoceptor [ADRA1D] (agonist, partial agonist; pEC50 5.6; human; PMID 34355529)
11. α2A-adrenoceptor [ADRA2A] (agonist, partial agonist; pIC50 8.4; human; PMID 36101495)
12. α2A-adrenoceptor [ADRA2A] (agonist, partial agonist, selective; pKi 7.3-8.6; human; PMID 9605427, 7996470, 9227000, 36101495)
13. α2B-adrenoceptor [ADRA2B] (agonist; pKi 5.0-6.2; human; PMID 9605427, 7996470, 36101495)
14. α2B-adrenoceptor [ADRA2B] (agonist; pIC50 8.8; human; PMID 36101495)
15. α2C-adrenoceptor [ADRA2C] (agonist; pIC50 7.4-8.2; human; PMID 36101495, 25080296)
16. α2C-adrenoceptor [ADRA2C] (agonist; pKi 6.4-6.7; human; PMID 9605427, 7996470, 36101495, 25080296)